Protein complexes predicted from mass spectrometry experiments, hu.MAP 3.0, confidence level 3 of 6 (1 is the highest)
Organism: Homo sapiens
Each line gives the genes, then the name.

SNCG, USP38, ZNF485 -> Complex 09001.1
MDM4, CCNDBP1, FAM193A, PELI1 -> Complex 09002.1
CEP85, NEIL2, PAPOLG, CIAO2A, RTEL1 -> Complex 09003.1
CREB1, ATF1, TRPV5 -> Complex 09004.1
TPST1, MANEAL, PLB1, BAIAP2L2, CSGALNACT2, FKRP, LMBRD1 -> Complex 09005.1
IRAK2, TRAF6 -> Complex 09006.1
ATP1B1, SLC25A4, ATP1A3, PFKL, RAB25, NDRG3 -> Complex 09007.1
